A biosynthetic gene cluster
Organism: Myxococcus fulvus (NCBI taxon 33)
Biosynthetic class: PKS, Type I
Locus: MH069655.1
Annotation: completeness unknown, quality questionable.

Genes, in cluster order
- orf1 (AXM42940.1; 65 aa, + strand): lysine biosynthesis protein LysW
- orf2 (AXM42941.1; 287 aa, + strand): phage major capsid protein
- ftaN (AXM42942.1; 322 aa, - strand): methyl transferase type 11. predicted role: biosynthetic, additional; domain order oMT
- ftaM (AXM42943.1; 725 aa, - strand): FadJ-like protein. predicted role: biosynthetic, additional; domain order ECH
- ftaL (AXM42944.1; 403 aa, - strand): thioesterase. predicted role: biosynthetic, additional; domains ketoacyl-synt
- ftaK (AXM42945.1; 177 aa, - strand): hypothetical protein
- ftaJ (AXM42946.1; 298 aa, - strand): bifunctional 5,10-methylene-tetrahydrofolate dehydrogenase/5-10-methylene-tetrahydrofolate cyclohydrolase
- ftaI (AXM42947.1; 476 aa, - strand): S-adenosylhomocysteinase. predicted role: biosynthetic, additional; domains 2-Hacid_dh_C
- ftaA (AXM42948.1; 3127 aa, + strand): type 1 polyketide synthase. predicted role: biosynthetic; domain order ACP - PKS_KS(Hybrid-KS) - PKS_AT - PKS_AT - PKS_DH - PKS_KR - PKS_PP - PKS_KS(Hybrid-KS) - PKS_AT - PKS_PP
- ftaB (AXM42949.1; 3222 aa, + strand): hybrid type 1 PKS/NRPS. predicted role: biosynthetic; domain order Heterocyclization - AMP-binding - PCP - PKS_KS(Hybrid-KS) - PKS_AT - PKS_DH - PKS_KR - ACP
- ftaC (AXM42950.1; 1932 aa, + strand): polyketide synthase. predicted role: biosynthetic; domain order PKS_KS(Hybrid-KS) - PKS_AT - oMT - PKS_KR - PKS_PP
- ftaD (AXM42951.1; 1356 aa, + strand): polyketide synthase. predicted role: biosynthetic; domain order PKS_KS(Hybrid-KS) - PKS_AT - oMT - PKS_PP
- ftaE (AXM42952.1; 1745 aa, + strand): non-ribosomal peptide synthetase. predicted role: biosynthetic; domain order Condensation_LCL - A-OX - PCP - Thioesterase
- ftaF (AXM42953.1; 341 aa, + strand): alphahydroxyglycine hydrolase-like protein
- ftaG (AXM42954.1; 302 aa, + strand): methyl transferase
- ftaH (AXM42955.1; 350 aa, + strand): amide hydrolase. predicted role: biosynthetic, additional
- orf3 (AXM42956.1; 532 aa, - strand): lysyl endopeptidase
- orf4 (AXM42957.1; 106 aa, + strand): hypothetical protein
- orf5 (AXM42958.1; 157 aa, + strand): hypothetical protein
- orf6 (AXM42959.1; 667 aa, + strand): thioredoxin
- orf7 (AXM42960.1; 212 aa, + strand): hypothetical protein
- orf8 (AXM42961.1; 229 aa, - strand): phage tail fiber protein
- orf9 (AXM42962.1; 65 aa, - strand): hypothetical protein
- orf10 (AXM42963.1; 188 aa, + strand): hypothetical protein

References: PMID 30543288, doi:10.1021/acschembio.8b00948

This cluster makes Fulvuthiacene A, Fulvuthiacene B (MIBiG BGC0001941).

Compounds
- Fulvuthiacene A: C24H39NO4S, 437.2600 Da; SMILES COC(=O)/C=C(\OC)[C@H](C)[C@H](/C=C/C1=CSC(CCCCCCCC(C)C)=N1)OC; structure evidence: NMR [doi:10.1021/acschembio.8b00948]; database ids npatlas:NPA025855
- Fulvuthiacene B: C22H35NO4S, 409.2287 Da; SMILES COC(=O)/C=C(\OC)[C@H](C)[C@H](/C=C/C1=CSC(CCCCCC(C)C)=N1)OC; structure evidence: NMR [doi:10.1021/acschembio.8b00948]; database ids npatlas:NPA025856